A biosynthetic gene cluster
Organism: Burkholderia gladioli 238 (NCBI taxon 28095)
Biosynthetic class: NRPS, Type I; PKS, Type I
Locus: NZ_UZVS01000001.1, positions 3449913-3530217. Evidence linking the locus to the compound: Knock-out studies; Enzymatic assays
Annotation: completeness complete, quality questionable.

Genes, in cluster order
- ELY54_RS14315 (WP_036055464.1): LysR family transcriptional regulator. predicted role: regulatory
- ELY54_RS14320 (WP_080741976.1): aldehyde dehydrogenase family protein. predicted role: biosynthetic, additional; domains Aldedh
- ELY54_RS14325 (WP_126241641.1): MBL fold metallo-hydrolase
- ELY54_RS14330 (WP_046580519.1): SDR family oxidoreductase. predicted role: biosynthetic, additional; domain order PKS_KR; EC 1.-.-.-
- argE (ELY54_RS14335, WP_230686150.1): acetylornithine deacetylase. predicted role: biosynthetic, additional; EC 3.5.1.16
- ELY54_RS14340 (WP_036040227.1): DUF1028 domain-containing protein
- ELY54_RS14345 (WP_013691298.1): RidA family protein. EC 3.5.-.-
- ELY54_RS14350 (WP_013691299.1): RidA family protein. EC 3.5.-.-
- ELY54_RS14355 (WP_036055459.1): NAD(P)/FAD-dependent oxidoreductase. predicted role: biosynthetic, additional; domains Pyr_redox_2; EC 1.14.13.-
- ELY54_RS14360 (WP_126241642.1): DUF6531 domain-containing protein
- ELY54_RS14365 (WP_046580515.1): hypothetical protein
- ELY54_RS14370 (WP_036055457.1): M20 aminoacylase family protein. predicted role: biosynthetic, additional
- ELY54_RS14375 (WP_105848787.1): DUF3100 domain-containing protein
- ELY54_RS14380 (WP_105851111.1): aldehyde dehydrogenase family protein. predicted role: biosynthetic, additional; domains Aldedh
- ELY54_RS14385 (WP_036040212.1): NAD(P)-dependent oxidoreductase. predicted role: biosynthetic, additional; domains 2-Hacid_dh_C; EC 1.1.-.-
- ELY54_RS14390 (WP_025099964.1): LysR family transcriptional regulator. predicted role: regulatory
- ELY54_RS14395 (WP_042287319.1): NADP-dependent oxidoreductase. predicted role: biosynthetic, additional; domain order PKS_ER
- ELY54_RS14400 (WP_105848784.1): hypothetical protein
- ELY54_RS14405 (WP_164720583.1): SDR family NAD(P)-dependent oxidoreductase. predicted role: biosynthetic; domain order PKS_KR - PKS_PP - PKS_KS(Trans-AT-KS) - Trans-AT_docking - ACP - PKS_KS(Trans-AT-KS) - Trans-AT_docking - PKS_DH2 - PKS_KR - cMT - PP-binding - PP-binding - PKS_KS(Trans-AT-KS) - Trans-AT_docking - PKS_DH2 - PKS_PP - PKS_KS(Trans-AT-KS) - Trans-AT_docking - PKS_KR - ACP - PKS_PP - ACP - PKS_KS(Trans-AT-KS) - Trans-AT_docking - PKS_DH2 - PKS_KR - PP-binding - PKS_KS(Trans-AT-KS) - Trans-AT_docking - PKS_DH2 - PKS_KR - PP-binding - PKS_KS(Trans-AT-KS) - Trans-AT_docking - PKS_PP
- ELY54_RS14410 (WP_126241644.1): SDR family oxidoreductase. predicted role: biosynthetic; domain order PKS_KS(Trans-AT-KS) - Trans-AT_docking - PKS_DH2 - PKS_KR - PKS_PP - PKS_KS(Trans-AT-KS) - Trans-AT_docking - B - ACP - PKS_KS(Trans-AT-KS) - Trans-AT_docking
- asnB (ELY54_RS14415, WP_036055452.1): asparagine synthase (glutamine-hydrolyzing). predicted role: biosynthetic, additional; domains GATase_7, Asn_synthase; EC 6.3.5.4
- ELY54_RS14420 (WP_036055451.1): phosphopantetheine-binding protein. predicted role: biosynthetic, additional; domain order PP-binding
- fabD (ELY54_RS14425, WP_126241645.1): ACP S-malonyltransferase. predicted role: biosynthetic; domain order PKS_AT - PKS_AT; EC 2.3.1.39
- ELY54_RS14430 (WP_036055450.1): histidine phosphatase family protein
- ELY54_RS14435: IS5 family transposase. predicted role: other
- ELY54_RS14440 (WP_046583239.1): YceH family protein
- ELY54_RS14445 (WP_126241646.1): MFS transporter. predicted role: transport
- ELY54_RS37970 (WP_164720584.1): hypothetical protein
- ELY54_RS14450 (WP_105828638.1): TonB-dependent siderophore receptor. predicted role: transport
- ELY54_RS14455 (WP_126241647.1): GH92 family glycosyl hydrolase. EC 3.2.1.-
- ELY54_RS14460 (WP_105828640.1): hypothetical protein
- ELY54_RS14465 (WP_105857611.1): ATP-grasp domain-containing protein. predicted role: biosynthetic, additional; domains ATP-grasp_3

Assembly line
Module 1 on ELY54_RS14410 (PKS trans at): ketosynthase - dehydratase - ketoreductase (stereochemistry B) - ACP
Module 2 on ELY54_RS14410 (PKS trans at): ketosynthase - ACP
Module 3 on ELY54_RS14410 (PKS trans at): ketosynthase
Module 4 on ELY54_RS14405 (PKS trans at): ketosynthase - ACP
Module 5 on ELY54_RS14405 (PKS trans at): ketosynthase - dehydratase - ketoreductase (stereochemistry B) - methyltransferase - ACP - ACP
Module 6 on ELY54_RS14405 (PKS trans at): ketosynthase - dehydratase - ACP
Module 7 on ELY54_RS14405 (PKS trans at): ketosynthase - ketoreductase (stereochemistry B) - ACP - ACP - ACP
Module 8 on ELY54_RS14405 (PKS trans at): ketosynthase - dehydratase - ketoreductase (stereochemistry B) - ACP
Module 9 on ELY54_RS14405 (PKS trans at): ketosynthase - dehydratase - ketoreductase (stereochemistry B) - ACP
Module 10 on ELY54_RS14405 (PKS trans at): ketosynthase

References: doi:10.1002/anie.202005711, doi:10.1002/anie.202009007

This cluster makes gladiostatin A, Gladiofungin A (MIBiG BGC0002087).

Compounds
- gladiostatin A, Gladiofungin A: C27H39NO8, 505.2676 Da; SMILES CC1=C(C(=O)CCCCCCCC/C=C/[C@H](C)C(=O)C[C@H](O)CC2CC(=O)NC(=O)C2)C(=O)OC1O; bioactivity: Antifungal, Cytotoxicity; structure evidence: MS/MS [doi:10.1002/anie.202005711, doi:10.1002/anie.202009007]; database ids npatlas:NPA031554